microRNA: hsa-miR-100-5p
Species: Homo sapiens
Database: DIANA-TarBase

Experimentally supported targets (93):
- ACIN1 (apoptotic chromatin condensation inducer 1)
- AGPAT3 (1-acylglycerol-3-phosphate O-acyltransferase 3)
- ANAPC1 (anaphase promoting complex subunit 1)
- AP1AR (adaptor related protein complex 1 associated regulatory protein)
- ARIH1 (ariadne RBR E3 ubiquitin protein ligase 1)
- ARLN (allregulin)
- ATP5MC3 (ATP synthase membrane subunit c locus 3)
- ATP6AP1 (ATPase H+ transporting accessory protein 1)
- BAZ2A (bromodomain adjacent to zinc finger domain 2A)
- BMS1 (BMS1 ribosome biogenesis factor)
- CASP3 (caspase 3)
- CD93 (CD93 molecule)
- CFLAR (CASP8 and FADD like apoptosis regulator)
- CHD3 (chromodomain helicase DNA binding protein 3)
- CLDN11 (claudin 11)
- COX5A (cytochrome c oxidase subunit 5A)
- CTDSPL2 (CTD small phosphatase like 2)
- CUL1 (cullin 1)
- CYRIA (CYFIP related Rac1 interactor A)
- DAZAP2 (DAZ associated protein 2)
- DCAF10 (DDB1 and CUL4 associated factor 10)
- DCAF6 (DDB1 and CUL4 associated factor 6)
- DDAH1 (dimethylarginine dimethylaminohydrolase 1)
- DNAJC5 (DnaJ heat shock protein family (Hsp40) member C5)
- DNMT1 (DNA methyltransferase 1)
- DPM1 (dolichyl-phosphate mannosyltransferase subunit 1, catalytic)
- DPY19L4 (dpy-19 like 4)
- DYSF (dysferlin)
- ENSG00000152022
- ENSG00000182217
- FASN (fatty acid synthase)
- FEM1B (fem-1 homolog B)
- FOXP1 (forkhead box P1)
- FXN (frataxin)
- GATM (glycine amidinotransferase)
- GFOD1 (Gfo/Idh/MocA-like oxidoreductase domain containing 1)
- GMDS (GDP-mannose 4,6-dehydratase)
- GNA11 (G protein subunit alpha 11)
- GOLGA3 (golgin A3)
- GRB2 (growth factor receptor bound protein 2)
- H2AC11 (H2A clustered histone 11)
- HMGN1 (high mobility group nucleosome binding domain 1)
- HNRNPL (heterogeneous nuclear ribonucleoprotein L)
- HOXA1 (homeobox A1)
- HSPA14 (heat shock protein family A (Hsp70) member 14)
- IGF1R (insulin like growth factor 1 receptor)
- IGF2BP3 (insulin like growth factor 2 mRNA binding protein 3)
- INO80 (INO80 complex ATPase subunit)
- ISG20 (interferon stimulated exonuclease gene 20)
- LRRC8B (leucine rich repeat containing 8 VRAC subunit B)
- MACROH2A1 (macroH2A.1 histone)
- MAP4 (microtubule associated protein 4)
- MBIP (MAP3K12 binding inhibitory protein 1)
- MGRN1 (mahogunin ring finger 1)
- MRTFB (myocardin related transcription factor B)
- MT-CYB (mitochondrially encoded cytochrome b)
- NANS (N-acetylneuraminate synthase)
- NDUFC2 (NADH:ubiquinone oxidoreductase subunit C2)
- NFIA (nuclear factor I A)
- NSF (N-ethylmaleimide sensitive factor, vesicle fusing ATPase)
- ORMDL1 (ORMDL sphingolipid biosynthesis regulator 1)
- PCBP1 (poly(rC) binding protein 1)
- PCBP2 (poly(rC) binding protein 2)
- PNRC1 (proline rich nuclear receptor coactivator 1)
- PRDX1 (peroxiredoxin 1)
- PSMD1 (proteasome 26S subunit, non-ATPase 1)
- PTBP1 (polypyrimidine tract binding protein 1)
- PTP4A1 (protein tyrosine phosphatase 4A1)
- RAB2A (RAB2A, member RAS oncogene family)
- RAC1 (Rac family small GTPase 1)
- RBM15B (RNA binding motif protein 15B)
- RCBTB1 (RCC1 and BTB domain containing protein 1)
- RIOK2 (RIO kinase 2)
- RPL12 (ribosomal protein L12)
- RPLP1 (ribosomal protein lateral stalk subunit P1)
- SEPTIN10 (septin 10)
- SERBP1 (SERPINE1 mRNA binding protein 1)
- SF3B3 (splicing factor 3b subunit 3)
- SF3B4 (splicing factor 3b subunit 4)
- SNX4 (sorting nexin 4)
- SRSF2 (serine and arginine rich splicing factor 2)
- TAGLN2 (transgelin 2)
- TNRC6B (trinucleotide repeat containing adaptor 6B)
- TSPAN14 (tetraspanin 14)
- TUBGCP4 (tubulin gamma complex component 4)
- UBA2 (ubiquitin like modifier activating enzyme 2)
- UBB (ubiquitin B)
- UBQLN1 (ubiquilin 1)
- VCP (valosin containing protein)
- VLDLR (very low density lipoprotein receptor)
- WDR6 (WD repeat domain 6)
- ZC3H14 (zinc finger CCCH-type containing 14)
- ZNF217 (zinc finger protein 217)
